Organism: Homo sapiens
Type: enzyme
EC: 2.6.1.2
General function: Involved in transferase activity, transferring nitrogenous groups
Specific function: Catalyzes the reversible transamination between alanine and 2-oxoglutarate to form pyruvate and glutamate.
Domains: Aminotran_1_2 (PF00155)

## Reactions
reaction R00258 (experimental data)

## Pathways
Alanine, aspartate and glutamate metabolism (map00250); Glucose-Alanine Cycle (SMP00127); L-alanine degradation via transaminase pathway

## Associated metabolites
Pyridoxal 5'-phosphate; L-Glutamic acid (PMID 17139284, 17016423); L-Alanine (PMID 17139284, 17016423, 11863375, 15122758, 16495081); Oxoglutaric acid; Pyruvic acid; Famotidine; Phenelzine (PMID 19203467, 11775064, 1881457)

## Gene Ontology
Biological process: cellular amino acid biosynthetic process; 2-oxoglutarate metabolic process; cellular nitrogen compound metabolic process; L-alanine catabolic process; L-alanine metabolic process
Cellular component: mitochondrial matrix
Function: transferase activity; catalytic activity; binding; cofactor binding; transferase activity, transferring nitrogenous groups; pyridoxal phosphate binding
Molecular function: L-alanine:2-oxoglutarate aminotransferase activity; pyridoxal phosphate binding
Process: metabolic process; biosynthetic process

## References
PMID 14702039, PMID 15489334, PMID 15616553, PMID 11863375

Protein: Alanine aminotransferase 2 (gene GPT2, UniProt Q8TD30, HMDBP03670, locus 16q12.1); also called ALT2, GPT 2, Glutamate pyruvate transaminase 2, Glutamic--alanine transaminase 2, Glutamic--pyruvic transaminase 2